MNXR189803: 1-phosphatidylinositol-3-phosphate 5-kinase

Reaction: a 1,2-diacyl-sn-glycero-3-phospho-(1D-myo-inositol-3-phosphate) + ATP = a 1,2-diacyl-sn-glycero-3-phospho-(1D-myo-inositol-3,5-bisphosphate) + H(+) + ADP
Mass and charge balanced.
Compounds:
- a 1,2-diacyl-sn-glycero-3-phospho-(1D-myo-inositol-3-phosphate) (MNXM1364134; chebi:58088), C11H15O16P2*2, charge -3, SMILES [*]C(=O)OC[C@H](COP(=O)([O-])O[C@@H]1[C@H](O)[C@H](OP(=O)([O-])[O-])[C@@H](O)[C@H](O)[C@H]1O)OC([*])=O
- ATP (MNXM3; chebi:30616), C10H12N5O13P3, charge -4, SMILES NC1=NC=NC2=C1N=CN2[C@@H]1O[C@H](COP(=O)([O-])OP(=O)([O-])OP(=O)([O-])[O-])[C@@H](O)[C@H]1O
- a 1,2-diacyl-sn-glycero-3-phospho-(1D-myo-inositol-3,5-bisphosphate) (MNXM1364178; chebi:57923), C11H14O19P3*2, charge -5, SMILES [*]C(=O)OC[C@H](COP(=O)([O-])O[C@@H]1[C@H](O)[C@H](OP(=O)([O-])[O-])[C@@H](O)[C@H](OP(=O)([O-])[O-])[C@H]1O)OC([*])=O
- H(+) (MNXM1; mnx:PROTON), H, charge 1, SMILES [H+]
- ADP (MNXM40333; chebi:456216), C10H12N5O10P2, charge -3, SMILES NC1=NC=NC2=C1N=CN2[C@@H]1O[C@H](COP(=O)([O-])OP(=O)([O-])[O-])[C@@H](O)[C@H]1O
EC numbers: 2.7.1.150 (1-phosphatidylinositol-3-phosphate 5-kinase)

The same reaction in each source database:
- Rhea 13609: a 1,2-diacyl-sn-glycero-3-phospho-(1D-myo-inositol-3-phosphate) + ATP = a 1,2-diacyl-sn-glycero-3-phospho-(1D-myo-inositol-3,5-bisphosphate) + ADP + H(+)
